Organism: Zymomonas mobilis subsp. mobilis ZM4
Source: RegPrecise 3
Regulator type: Transcription factor
Regulation mode: repressor
Size: 2 genes in 2 operons
Method: comparative genomics reconstruction; positions are relative to the first gene's start codon

Regulated operons:
- nrdA. Site: ATACTGTATCTAGTGG at -204 (score 4.5). Genes: nrdA (ZMO1039): Ribonucleotide reductase of class Ia (aerobic), alpha subunit (EC 1.17.4.1).
- nrdB. Site: ATACAATATGTAGAGT at -97 (score 4.5). Genes: nrdB (ZMO0443): Ribonucleotide reductase of class Ia (aerobic), beta subunit (EC 1.17.4.1).

Regulon: NrdR regulon
Biological process: Deoxyribonucleotide biosynthesis
Effector: Deoxyribonucleotides
Regulator family: NrdR
Regulator locus tag: ZMO1202
Regulog: NrdR - Sphingomonadales
